# BCL10 homo-oligomer complex

Organism: Homo sapiens
Source: CORUM
Cell line: lymphocyte
Purification: coimmunoprecipitation
Reference: PMID 15125833

TRAF6 ubiquitin ligase and TAK1 protein kinase mediate IKK activation by MALT1 and BCL10 in lymphocytes. Only oligomers of MALT1 and BCL10 can activate IKK in vitro. BCL10 (233 aa) = splice variant/isoform.

Subunits (1):
- BCL10 (BCL10 immune signaling adaptor): B-cell lymphoma/leukemia 10

Functions: enzyme activator activity; positive regulation of catalytic activity
